Organism: Homo sapiens
Source: UniProt family, subfamily

Members (10):
1. RPS6KA1, RPS6KA2, RPS6KA3, RPS6KA4, RPS6KA5, RPS6KA6, RPS6KB1, RPS6KB2, RPS6KC1, RPS6KL1

Category: S6 kinase